Automatic matches of the figure's words to Homo sapiens gene names (unchecked): S100A6, RELA, SYT1, GORASP1, WNK1, TNF

Caption: The mechanism for TgSAG1 regulating T. gondii invasion and host immunityAs a surface antigen, TgSAG1 could bind host protein S100A6 for attaching to and invading host cells. During T. gondii invasion, TgSAG1 could regulate the interaction between S100A6 and vimentin, then for cytoskeleton organization. In addition, as an immunomodulatory factor, TgSAG1 could regulate the expression of TNFα through S100A6-vimentin/PKCθ-NF-κB signaling pathway.
Paper: Toxoplasma gondii SAG1 targeting host cell S100A6 for parasite invasion and host immunity. Li-Juan Zhou, et al. iScience. 2021 Dec 17;24(12):103514. PMC8671940, F10
Pathway figure: Toxoplasma gondii SAG1 targeting host cell S100A6 for parasite invasion and host immunity
